Enzyme: UBE2E3
Organism: Homo sapiens
Modification: sumoylation
Protein name: Ubiquitin-conjugating enzyme E2 E3

Substrates and sites (the sources may list a subunit or partner of the modifying enzyme):
- NFKBIA: Lys21 [SIGNOR; PMID 10582246]